Participants:
- a 1-O-(1Z-alkenyl)-sn-glycero-3-phosphocholine [1-(Z)-alk-1-enyl-sn-glycero-3-phosphocholine]: CHEBI:77287; formula C10H21NO6PR, charge 0; SMILES */C=C\OC[C@@H](O)COP(=O)([O-])OCC[N+](C)(C)C
- hexadecanoyl-CoA [palmitoyl-CoA(4−)]: CHEBI:57379; formula C37H62N7O17P3S, charge -4; SMILES CCCCCCCCCCCCCCCC(=O)SCCNC(=O)CCNC(=O)[C@H](O)C(C)(C)COP(=O)([O-])OP(=O)([O-])OC[C@H]1O[C@@H](n2cnc3c(N)ncnc32)[C@H](O)[C@@H]1OP(=O)([O-])[O-]
- 1-O-(1Z)-alkenyl-2-hexadecanoyl-sn-glycero-3-phosphocholine [1-(Z)-alk-1-enyl-2-palmitoyl-sn-glycero-3-phosphocholine]: CHEBI:77304; formula C26H51NO7PR, charge 0; SMILES */C=C\OC[C@H](COP(=O)([O-])OCC[N+](C)(C)C)OC(=O)CCCCCCCCCCCCCCC
- CoA [coenzyme A(4−)]: CHEBI:57287; formula C21H32N7O16P3S, charge -4; SMILES CC(C)(COP(=O)([O-])OP(=O)([O-])OC[C@H]1O[C@@H](n2cnc3c(N)ncnc32)[C@H](O)[C@@H]1OP(=O)([O-])[O-])[C@@H](O)C(=O)NCCC(=O)NCCS
Reaction SMILES (left to right): */C=C\OC[C@@H](O)COP(=O)([O-])OCC[N+](C)(C)C.CCCCCCCCCCCCCCCC(=O)SCCNC(=O)CCNC(=O)[C@H](O)C(C)(C)COP(=O)([O-])OP(=O)([O-])OC[C@H]1O[C@@H](N2C=NC3=C2N=CN=C3N)[C@H](O)[C@@H]1OP(=O)([O-])[O-]>>*/C=C\OC[C@H](COP(=O)([O-])OCC[N+](C)(C)C)OC(=O)CCCCCCCCCCCCCCC.CC(C)(COP(=O)([O-])OP(=O)([O-])OC[C@H]1O[C@@H](N2C=NC3=C2N=CN=C3N)[C@H](O)[C@@H]1OP(=O)([O-])[O-])[C@@H](O)C(=O)NCCC(=O)NCCS
Status: approved, chemically balanced.

Enzymes curated in Swiss-Prot (4 proteins, 4 organisms):
- Mus musculus (Mouse): Lpcat1, Lysophosphatidylcholine acyltransferase 1 (Q3TFD2; physiological direction left-to-right; experimental; PMID:16704971, PMID:18285344)
- Danio rerio (Zebrafish) (Brachydanio rerio): lpcat1, Lysophosphatidylcholine acyltransferase 1 (Q1LWG4; physiological direction left-to-right; by similarity)
- Homo sapiens (Human): LPCAT1, Lysophosphatidylcholine acyltransferase 1 (Q8NF37; physiological direction left-to-right; by similarity)
- Rattus norvegicus (Rat): Lpcat1, Lysophosphatidylcholine acyltransferase 1 (Q1HAQ0; physiological direction left-to-right; by similarity)

Literature: PMID:16704971, PMID:18285344

These participants make up RHEA:37819: a 1-O-(1Z-alkenyl)-sn-glycero-3-phosphocholine + hexadecanoyl-CoA = 1-O-(1Z)-alkenyl-2-hexadecanoyl-sn-glycero-3-phosphocholine + CoA
Gene Ontology function: GO:0047159 plasmalogen synthase activity
Specific form of: a 1-O-(1Z-alkenyl)-sn-glycero-3-phosphocholine + an acyl-CoA = a 1-O-(1Z-alkenyl)-2-acyl-sn-glycero-3-phosphocholine + CoA (RHEA:10344)
